Thermodynamics of the reactions of ribitol dehydrogenase (EC 1.1.1.56), NIST TECRDB

ribitol(aq) + NAD(aq) = D-ribulose(aq) + NADH(aq)
  Kahle C.; Schneider K.-H.; Giffhorn F.; J. Gen. Microbiol.; 138 1277 (1992). Method: spectrophotometry. Buffer: phosphate (0.1 mol dm-3).
  - K' 0.0033, T 298.15 K, pH 7, rating C
ribitol(aq) + NAD(aq) = D-ribulose(aq) + NADH(aq)
  Nordlie R.C.; Fromm H.J.; J. Biol. Chem.; 234 2523 (1959). Method: spectrophotometry. Buffer: Tris (0.1 mol dm-3) + HCl.
  - K' 0.00717, T 301.15 K, pH 8, rating B
ribitol(aq) + NAD(aq) = D-ribulose(aq) + NADH(aq)
  Fromm H.J.; J. Biol. Chem.; 233 1049 (1958). Method: spectrophotometry. Buffer: Tris (0.1 mol dm-3) + HCl.
  - K' 0.0096, T 310.15 K, pH 8, rating B
  - K' 0.07, T 310.15 K, pH 8.5, rating B
  - K' 0.0031, T 310.15 K, pH 7.4, rating B